Organism: Escherichia coli K-12
EC: 1.3.1.28
Copies in the complex: 8

Reactions catalysed
(2S,3S)-2,3-dihydroxy-2,3-dihydrobenzoate + NAD => 2-Pyrocatechuic acid + NADH + Hydrogen Ion
(2S,3S)-2,3-dihydroxy-2,3-dihydrobenzoate + NAD => 2,3-Dihydroxybenzoic acid + NADH + Hydrogen Ion

Function
Involved in oxidoreductase activity. 2,3-dihydro-2,3-dihydroxybenzoate + NAD(+) = 2,3-dihydroxybenzoate + NADH.

Enzyme or complex: 2,3-dihydro-2,3-dihydroxybenzoate dehydrogenase (entA, UniProt P15047)